Organism: Escherichia coli K-12 MG1655
EC: 1.6.5.2
General function: potassium ion transport
Specific function: Regulatory subunit of a potassium efflux system that confers protection against electrophiles. Required for full activity of KefB.

## Reactions
NADH + NADPH + Hydrogen ion + Quinone <=> NAD + NADP + Hydroquinone

## Pathways
Ubiquinone and other terpenoid-quinone biosynthesis (ec00130)

## Gene Ontology
Function: NAD(P)H dehydrogenase (quinone) activity; plasma membrane; positive regulation of ion transmembrane transporter activity; positive regulation of potassium ion transmembrane transport; potassium ion transport

Protein: Glutathione-regulated potassium-efflux system ancillary protein KefG (kefG, b3351, UniProt P0A756)